Data on one enzyme class from the literature (BRENDA) (part 2 of 2)
Reaction: NAD(H) + H2O = AMP + NMN(H)
Natural substrates and products in Homo sapiens: NAD+ + H2O -> AMP + NMN (the enzyme is involved in NAD+ homeostasis) [Magni 2004]
Substrates and products in Escherichia coli DH10B: NADH + H2O -> NMNH + AMP [Wang 2014]

Enzyme: EC 3.6.1.22: NAD+ diphosphatase.
Protein in Homo sapiens: studied in [Magni 2004]
Protein in Escherichia coli DH10B: surE (B1XCS0) [Wang 2014]
Protein in Mycolicibacterium smegmatis ATCC 700084 / Mycolicibacterium smegmatis mc(2)155: MSMEG_1946 (A0QTS4) [Elitas 2017]

References:
[Magni 2004] Magni, G.; Amici, A.; Emanuelli, M.; Orsomando, G.; Raffaelli, N.; Ruggieri, S. Enzymology of NAD+ homeostasis in man (2004), Cell. Mol. Life Sci., 61, 19-34.
[Wang 2014] Wang, L.; Zhou, Y.J.; Ji, D.; Lin, X.; Liu, Y.; Zhang, Y.; Liu, W.; Zhao, Z.K. Identification of UshA as a major enzyme for NAD degradation in Escherichia coli (2014), Enzyme Microb. Technol., 58-59, 75-79.
[Elitas 2017] Elitas, M. Isoniazid killing of Mycobacterium smegmatis NADH pyrophosphatase mutant at single-cell level using microfluidics and time-lapse microscopy (2017), Sci. Rep., 7, 10770 .